Reaction: NADH (MNXM10) + CO2 (MNXM13) + D-ribulose 5-phosphate (MNXM145) = 6-phospho-D-gluconate (MNXM734080) + NAD(+) (MNXM8)
Mass and charge balanced.
Compounds:
- NADH (MNXM10; chebi:57945), C21H27N7O14P2, charge -2, SMILES NC(=O)C1=CN([C@@H]2O[C@H](COP(=O)([O-])OP(=O)([O-])OC[C@H]3O[C@@H](N4C=NC5=C4N=CN=C5N)[C@H](O)[C@@H]3O)[C@@H](O)[C@H]2O)C=CC1
- CO2 (MNXM13; chebi:16526), CO2, charge 0, SMILES O=C=O
- D-ribulose 5-phosphate (MNXM145; chebi:58121), C5H9O8P, charge -2, SMILES O=C(CO)[C@H](O)[C@H](O)COP(=O)([O-])[O-]
- 6-phospho-D-gluconate (MNXM734080; chebi:58759), C6H10O10P, charge -3, SMILES O=C([O-])[C@H](O)[C@@H](O)[C@H](O)[C@H](O)COP(=O)([O-])[O-]
- NAD(+) (MNXM8; chebi:57540), C21H26N7O14P2, charge -1, SMILES NC(=O)C1=CC=C[N+]([C@@H]2O[C@H](COP(=O)([O-])OP(=O)([O-])OC[C@H]3O[C@@H](N4C=NC5=C4N=CN=C5N)[C@H](O)[C@@H]3O)[C@@H](O)[C@H]2O)=C1

The same reaction in each source database:
- KEGG: 6-Phospho-D-gluconate + NAD+ <=> D-Ribulose 5-phosphate + CO2 + NADH + H+
- MetaCyc: D-gluconate 6-phosphate + NAD+ => D-ribulose 5-phosphate + CO2 + NADH
- Rhea: 6-phospho-D-gluconate + NAD(+) = D-ribulose 5-phosphate + CO2 + NADH
- SABIO-RK: NAD+ + 6-Phospho-D-gluconate = NADH + H+ + CO2 + D-Ribulose 5-phosphate
- ModelSEED: NAD + 6-Phospho-D-gluconate = NADH + CO2 + D-Ribulose5-phosphate
- VMH: Nicotinamide adenine dinucleotide + 6-Phospho-D-gluconate => Nicotinamide adenine dinucleotide - reduced + Carbon dioxide + D-ribulose 5-phosphate(2-)

Names: 6-phospho-D-gluconate:NAD+ 2-oxidoreductase (decarboxylating); RXN-3341.c; 6-phosphogluconic carboxylase; 6-phosphogluconic dehydrogenase; 6PGD; Phosphogluconate dehydrogenase (decarboxylating); Phosphogluconate dehydrogenase (decarboxylating)-(NAD); Phosphogluconic acid dehydrogenase; 6PGLUCONDEHYDROG-RXN.d.chlamyexp.NAD_NADH; rxn126_x; rxn126_m; RXN-3341.e; RXN-3341.n; phosphogluconate dehydrogenase (NAD(+)-dependent, decarboxylating); phosphogluconate dehydrogenase [NAD(P)(+)-dependent, decarboxylating]; phosphogluconate dehydrogenase (NADP(+)-dependent, decarboxylating)
EC numbers: 1.1.1.343 (phosphogluconate dehydrogenase (NAD(+)-dependent, decarboxylating)); 1.1.1.351 (phosphogluconate dehydrogenase [NAD(P)(+)-dependent, decarboxylating]); 1.1.1.44 (phosphogluconate dehydrogenase (NADP(+)-dependent, decarboxylating))
Source identifiers: KEGG R10221, MetaCyc RXN-3341, Rhea 33023, SABIO-RK 9789, ModelSEED rxn11040, ModelSEED rxn27625, ModelSEED rxn33499, ModelSEED rxn33549, ModelSEED rxn38007, ModelSEED rxn38010, VMH GND2
MetaNetX MNXR113581
